# Outer capsid protein VP4 (UniProt P26451, HMDBP14313); also called Hemagglutinin

Organism: Human rotavirus serotype 1 / strain 69M
Specific function: Spike-forming protein that mediates virion attachment to the host epithelial cell receptors and plays a major role in cell penetration, determination of host range restriction and virulence. Rotavirus attachment and entry into the host cell probably involves multiple sequential contacts between the outer capsid proteins VP4 and VP7, and the cell receptors. It is subsequently lost, together with VP7, following virus entry into the host cell. Following entry into the host cell, low intracellular or intravesicular Ca(2+) concentration probably causes the calcium-stabilized VP7 trimers to dissociate from the virion. This step is probably necessary for the membrane-disrupting entry step and the release of VP4, which is locked onto the virion by VP7. During the virus exit from the host cell, VP4 seems to be required to target the newly formed virions to the host cell lipid rafts.Forms the spike 'foot' and 'body' and acts as a membrane permeabilization protein that mediates release of viral particles from endosomal compartments into the cytoplasm. During entry, the part of VP5* that protrudes from the virus folds back on itself and reorganizes from a local dimer to a trimer. This reorganization may be linked to membrane penetration by exposing VP5* hydrophobic region. In integrin-dependent strains, VP5* targets the integrin heterodimer ITGA2/ITGB1 for cell attachment.Forms the head of the spikes and mediates the recognition of specific host cell surface glycans. It is the viral hemagglutinin and an important target of neutralizing antibodies. In sialic acid-dependent strains, VP8* binds to host cell sialic acid, most probably a ganglioside, providing the initial contact. In some other strains, VP8* mediates the attachment to histo-blood group antigens (HBGAs) for viral entry.
Domains: Rota_VP4_MID (PF17477), VP4_helical (PF17478), VP4_haemagglut (PF00426)

## Gene Ontology
Biological process: virion attachment to host cell; permeabilization of host organelle membrane involved in viral entry into host cell; viral entry via permeabilization of inner membrane
Cellular component: viral outer capsid; host cell plasma membrane; host cell endoplasmic reticulum-Golgi intermediate compartment; host cell rough endoplasmic reticulum; host cytoskeleton; membrane

## References
PMID 18786998, PMID 16575520, PMID 11907248, PMID 1850912